Category: Nasopharyngeal carcinoma cells
Organism: Homo sapiens
Source: Vesiclepedia, tissue

Members (8):
- ACTA1, AKT1, EGFR, EPHB2, FLOT2, GAPDH, HSPA8, PIK3CA